Pathway: IMP biosynthesis via de novo pathway
Organism: Bradyrhizobium sp. (strain BTAi1 / ATCC BAA-1182)

Class: Purine metabolism

Sub-pathway: 5-amino-1-(5-phospho-D-ribosyl)imidazole from N(2)-formyl-N(1)-(5-phospho-D-ribosyl)glycinamide
Step 1 of 2: Phosphoribosylformylglycinamidine synthase subunit PurL, gene purL (BBta_5401), UniProt A5EMI1, EC 6.3.5.3
  N(2)-formyl-N(1)-(5-phospho-beta-D-ribosyl)glycinamide + L-glutamine + ATP + H2O = 2-formamido-N(1)-(5-O-phospho-beta-D-ribosyl)acetamidine + L-glutamate + ADP + phosphate + H(+) [RHEA:17129]
  Location: Cytoplasm
  Evidence for the pathway: by sequence model
